A compound

Properties:
Formula: C10H12N2
Exact mass: 160.1000
Mol weight: 160.22

Name of this compound: Anabaseine
KEGG compound C16906

Cross-references:
CAS: 3471-05-4
PubChem: 96023400
ChEBI: 80787
PDB-CCD: AN4[PDBj]
J-GLOBAL: J575.372D
